Organism: Flavobacterium psychrophilum (strain ATCC 49511 / DSM 21280 / CIP 103535 / JIP02/86)

Member: 7-carboxy-7-deazaguanine synthase, gene queE (FP2200), UniProt A6H1N2, EC 4.3.99.3
  6-carboxy-5,6,7,8-tetrahydropterin + H(+) = 7-carboxy-7-carbaguanine + NH4(+) [RHEA:27974]
  Cofactors: [4Fe-4S] cluster, S-adenosyl-L-methionine, Mg(2+)
  Function: Catalyzes the complex heterocyclic radical-mediated conversion of 6-carboxy-5,6,7,8-tetrahydropterin (CPH4) to 7-carboxy-7-deazaguanine (CDG), a step common to the biosynthetic pathways of all 7-deazapurine-containing compounds.
  Evidence for the pathway: by sequence model

Pathway: 7-cyano-7-deazaguanine biosynthesis (purine metabolism) in Flavobacterium psychrophilum (strain ATCC 49511 / DSM 21280 / CIP 103535 / JIP02/86).
